Pathway: CMP-3-deoxy-D-manno-octulosonate biosynthesis
Organism: Desulfatibacillum aliphaticivorans

Class: Nucleotide-sugar biosynthesis

Sub-pathway: CMP-3-deoxy-D-manno-octulosonate from 3-deoxy-D-manno-octulosonate and CTP
Step 1 of 1: 3-deoxy-manno-octulosonate cytidylyltransferase, gene kdsB (Dalk_0115), UniProt B8FKL0, EC 2.7.7.38
  3-deoxy-alpha-D-manno-oct-2-ulosonate + CTP = CMP-3-deoxy-beta-D-manno-octulosonate + diphosphate [RHEA:23448]
  Location: Cytoplasm
  Evidence for the pathway: by sequence model
